A KEGG ortholog group

Pathways
  Mitophagy - yeast (map04139)

Diseases
  4p deletion syndrome (H01773)

Functional classification
  KEGG Orthology (KO) > Brite Hierarchies > Protein families: genetic information processing > Mitochondrial biogenesis
  KEGG Orthology (KO) > Brite Hierarchies > Protein families: signaling and cellular processes > Transporters
  Mitochondrial biogenesis > Mitochondrial protein import machinery > Inner mambrane > Other inner membrane factors
  Transporters > Solute carrier family (SLC) > SLC55: Mitochondrial cation/proton exchanger

Name of this ortholog: mitochondrial proton/calcium exchanger protein
KEGG ortholog K17800
Symbol: LETM1, MDM38, SLC55A1

Genes in model organisms
  Homo sapiens (human): LETM1
  Mus musculus (house mouse): Letm1
  Drosophila melanogaster (fruit fly): Letm1
  Caenorhabditis elegans (nematode): letm-1
  Saccharomyces cerevisiae (budding yeast): MDM38, YLH47
  Arabidopsis thaliana (thale cress): LETM2, LETM1
  Rattus norvegicus (rat): Letm1
  Danio rerio (zebrafish): letm1
  Schizosaccharomyces pombe (fission yeast): mdm28
  Oryza sativa japonica (Japanese rice): 4329936, 4336282

Cross-references
  TC: 2.A.97.1

References
  Bauerschmitt H et al. Ribosome-binding proteins Mdm38 and Mba1 display overlapping functions for regulation of mitochondrial translation. Mol Biol Cell 21:1937-44 (2010) doi:10.1091/mbc.E10-02-0101
  Tamai S et al. Characterization of the mitochondrial protein LETM1, which maintains the mitochondrial tubular shapes and interacts with the AAA-ATPase BCS1L. J Cell Sci 121:2588-600 (2008) doi:10.1242/jcs.026625
  Nowikovsky K et al. Mdm38 protein depletion causes loss of mitochondrial K+/H+ exchange activity, osmotic swelling and mitophagy. Cell Death Differ 14:1647-56 (2007) doi:10.1038/sj.cdd.4402167
  Nowikovsky K et al. The LETM1/YOL027 gene family encodes a factor of the mitochondrial K+ homeostasis with a potential role in the Wolf-Hirschhorn syndrome. J Biol Chem 279:30307-15 (2004) doi:10.1074/jbc.M403607200
